Organism: Escherichia coli K-12 MG1655
Source: EcoCyc 27.1

Steps:
1. 3-phenylpropanoate + NADH + oxygen + H+ => 3-(5,6-dihydroxycyclohexa-1,3-dien-1-yl)propanoate + NAD+ (EC 1.14.12.19)
   enzyme: 3-phenylpropionate dioxygenase, encoded by hcaE (b2538) + hcaF (b2539) + hcaD (b2542) + hcaC (b2540); evidence: experimental, PMID 3531186
2. 3-(5,6-dihydroxycyclohexa-1,3-dien-1-yl)propanoate + NAD+ => H+ + 3-(2,3-dihydroxyphenyl)propanoate + NADH (EC 1.3.1.87)
   enzyme: 2,3-dihydroxy-2,3-dihydrophenylpropionate dehydrogenase, encoded by hcaB (b2541); evidence: experimental, PMID 3531186
3. H+ + 3-(3-hydroxyphenyl)propanoate + NADH + oxygen => H2O + 3-(2,3-dihydroxyphenyl)propanoate + NAD+ (EC 1.14.13.127)
   enzyme: 3-(3-hydroxyphenyl)propanoate hydroxylase, encoded by mhpA (b0347); cofactors: FAD; Km NADPH 437 µM, NADH 381 µM; kcat NADPH 0.733333 /s, NADH 0.691667 /s; evidence: experimental, PMID 6345502, 3531186, 31811039
4. 3-(2,3-dihydroxyphenyl)propanoate + oxygen => H+ + (2Z,4E)-2-hydroxy-6-oxonona-2,4-diene-1,9-dioate (EC 1.13.11.16)
   enzyme: 2,3-dihydroxyphenylpropionate 1,2-dioxygenase, encoded by mhpB (b0348); cofactors: Fe2+; inhibited by 5,5'-dithio-bis-2-nitrobenzoate, p-hydroxymercuribenzoate; Km 3-propylcatechol 154 µM, 3-ethylcatechol 185 µM, 3-phenylethylcatechol 94 µM, methyl-2,3-dihydroxyphenylpropanoate 37 µM, catechol 720 µM, 3-methylcatechol 90 µM, 3-(2,3-dihydroxyphenyl)propanoate 26 µM; kcat 3-(2,3-dihydroxyphenyl)propanoate 29 /s; evidence: experimental, PMID 6345502, 3531186, 8399388, 8752345, 15491145
   follows step 2
5. (2Z,4E)-2-hydroxy-6-oxonona-2,4-diene-1,9-dioate + H2O => (2Z)-2-hydroxypenta-2,4-dienoate + succinate + H+ (EC 3.7.1.14)
   enzyme: 2-hydroxy-6-ketonona-2,4-dienedioate hydrolase, encoded by mhpC (b0349); inhibited by p-hydroxymercuribenzoate; Km (2Z,4E)-2-hydroxy-6-oxonona-2,4-diene-1,9-dioate 2.1 µM; kcat (2Z,4E)-2-hydroxy-6-oxonona-2,4-diene-1,9-dioate 36 /s; evidence: experimental, PMID 6345502, 9315862, 9315863, 10684634

Genes (8): hcaE, hcaF, hcaD, hcaC, hcaB, mhpA, mhpB, mhpC

This is the pathway 3-phenylpropanoate and 3-(3-hydroxyphenyl)propanoate degradation to 2-hydroxypentadienoate

Identifier: HCAMHPDEG-PWY
Synonyms: 3-phenylpropionate and 3-(3-hydroxyphenyl)propionate degradation to 2-oxopent-4-enoate
Pathway class: Phenolic Compounds Degradation
Part of: 3-phenylpropanoate and 3-(3-hydroxyphenyl)propanoate degradation
Linked pathways: (2Z)-2-hydroxypenta-2,4-dienoate -> 2-hydroxypenta-2,4-dienoate degradation; 3-(3-hydroxyphenyl)propanoate -> transport of 3-(3-hydroxyphenyl)propionate; 2-oxopent-4-enoate -> 2-hydroxypenta-2,4-dienoate degradation
Evidence: experimental
References: PMID 6345502

Summary:
Phenylpropanoid compounds are abundant in natural environments, and can originate from putrefaction of proteins in soil or as breakdown products of plants materials such as lignin, various oils, and resins. Microbial catabolism of phenylpropanoid compounds plays an important role in the natural degradation of these compounds. In addition, the degradation of several phenylpropanoid compounds is important for industrial applications such as wine making, aging, and storage [PMID 9143125]. 

Different strains of E. coli have the ability to utilize certain aromatic acids as the sole source of carbon. Shown here, E. coli K-12 can grow on both 3-phenylpropanoate and 3-(3-hydroxyphenyl)propanoate [PMID 6345502]. For the complete degradation pathway, please see the superpathway 3-phenylpropanoate and 3-(3-hydroxyphenyl)propanoate degradation.

In the utilization of aromatic acids as a carbon and energy source, E. coli employs a branched meta-cleavage pathway for the degradation of 3-phenylpropanoate and 3-(3-hydroxyphenyl)propanoate. Degradation of these two compounds ultimately yields succinate, acetaldehyde and pyruvate. Acetaldehyde is further metabolized to yield acetyl-CoA. 

The pathway (including the portion that is described in 2-hydroxypenta-2,4-dienoate degradation) has eight known steps, which makes it among the longest catabolic sequences in E. coli [PMID 3531186, 8399388, 9098055].
